A drug

Efficacy
- Replenisher (thyroid hormone)

Diseases
- Lymphocytic thyroiditis (Hashimoto's)
- Thyroid cancer

Targets
- NR1A (THR)

Pathways of the targets
- Neuroactive ligand-receptor interaction (hsa04080)
- Thyroid hormone signaling pathway (hsa04919)

Class
- Hormonal agent
- DG01953  Thyroid preparation
- DG01608  Thyroid hormone replenisher

Name of this drug: Thyroid (USP)
KEGG drug D06482
Also called: Thyradin (TN)

Classification
- Drug groups > Hormonal agent > DG01953  Thyroid preparation > DG01608  Thyroid hormone replenisher > DG01993  Thyroid
- Target-based classification of drugs > Nuclear receptors > Thyroid hormone like receptors > Thyroid hormone receptor (THR) > NR1A (THR)

Comment
- Treatment of hypothyroidism
- Same as: C08215
- Chemical structure group: DG01993

Cross-references
- CAS: 8028-36-2
- PubChem: 47208138
- ChEBI: 9584
- J-GLOBAL: J209.266B
